epilancin 15x biosynthetic gene cluster from Staphylococcus epidermidis (MIBiG BGC0000509)

Organism: Staphylococcus epidermidis (NCBI taxon 1282)
Biosynthetic class: ribosomal, RiPP (RiPP type Lanthipeptide; peptidases elxP)
Locus: JQ979180.1. Evidence linking the locus to the compound: Enzymatic assays; Heterologous expression
Annotation: completeness complete, quality questionable.

Compounds
- epilancin 15x: C145H233N41O33S3, 3172.6977 Da; SMILES CC[C@H](C)[C@H](NC(=O)C(\NC(=O)C(\NC(=O)[C@H](CCCCN)NC(=O)[C@@H](NC(=O)[C@@H](NC(=O)C(=C)NC(=O)[C@H](C)NC(=O)C(C)O)[C@@H](C)CC)C(C)C)=C/C)=C/C)C(=O)NC(CCCCN)C(=O)N[C@@H](C)C(=O)N[C@H]1CSC[C@H](NC(=O)[C@H](CC(C)C)NC(=O)C(CCCCN)NC(=O)C(CCCCN)NC1=O)C(=O)N[C@@H](CCCNC(N)=N)C(=O)NCC(=O)N[C@@H](CC1=CC=CC=C1)C(=O)N[C@H]1C(C)SC[C@@H]2NC(=O)[C@@H](NC(=O)[C@H](CC(C)C)NC1=O)C(C)SC[C@H](NC(=O)CNC2=O)C(=O)N[C@@H](CC1=CN=CN1)C(=O)N[C@@H](CC1=CC=CC=C1)C(=O)N\C(=C\C)C(=O)NCC(=O)N[C@@H](CCCCN)C(=O)N[C@@H](CCCCN)C(O)=O; bioactivity: antibacterial; database ids npatlas:NPA013376

Genes, in cluster order
- AFN69429.1 (177 aa, + strand): recombinase
- elxO (AFN69430.1; 248 aa, - strand): ElxO. role: tailoring (shown by activity assay); domain order PKS_KR
- elxT (AFN69431.1; 573 aa, - strand): ElxT. role: transport
- elxA (AFN69432.1; 55 aa, + strand): ElxA. role: precursor biosynthesis (shown by activity assay); domains Antimicr18
- elxP (AFN69433.1; 311 aa, + strand): ElxP. role: activation / processing (shown by activity assay); domains Peptidase_S8
- elxB (AFN69434.1; 986 aa, + strand): ElxB. role: scaffold biosynthesis (shown by activity assay); domains Lant_dehydr_N, Lanthipeptide_LanB_RRE, Lant_dehydr_C
- elxC (AFN69435.1; 402 aa, + strand): ElxC. role: scaffold biosynthesis (shown by activity assay); domains LANC_like
- elx1 (AFN69436.1; 72 aa, + strand): Elx1. role: resistance/immunity
- elx2 (AFN69437.1; 241 aa, + strand): Elx2. role: resistance/immunity; domains Abi
- elx3 (AFN69438.1; 71 aa, + strand): Elx3. role: resistance/immunity
- orfA (AFN69439.1; 261 aa, - strand): OrdA

References: PMID 24866416, PMID 21802007, PMID 22524291